Shear Stress in Autophagy and Its Possible Mechanisms in the Process of Atherosclerosis
Shear Stress in Autophagy and Its Possible Mechanisms in the Process of Atherosclerosis. Feng-Xia Guo, et al. DNA Cell Biol. 2017 May 1;36(5):335-346. PMC5421515, FIG. 2.

Atherosclerosis and autophagy. 7-KC can increase Nox4-mediated H2O2 formation, which triggers autophagy through the inhibition of Atg4B activity. ApoL6 induces degradation of BECN1/Atg6. ApoL6 causes p62 accumulation reciprocal to BECN1 degradation. TRPV1 activation significantly increases cytosolic Ca2β levels. AMPK is phosphorylated and activated by upstream kinases: the tumor suppressor LKB1 and Ca2β. AMPK, which is a positive regulator of autophagy with three layers of regulation, suppresses mTOR activity through phosphorylation of TSC2 and regulatory-associated protein of mTOR; phosphorylation of ULK1 (S555); and promotion of VPS34 kinase activity through phosphorylation of BECN1. Activated VPS34 increases PI3P production. MTOR negatively regulates autophagy through direct phosphorylation of ULK1 (S757) to inactivate ULK1 activity. ULK1 directly phosphorylates BECN1 and enhances VPS34 kinase activity to promote autophagy. mTOR-mediated phosphorylation of ULK1 (S757) also prevents ULK1 interaction with AMPK and thus suppresses the AMPK-induced phosphorylation of ULK1 (S555) to activate ULK1 and autophagy. AMPK regulates autophagy of the ULK1 complex, the most upstream component of the core autophagy machinery that is composed of ULK1, Atg13, FIP200, and Atg101. Moreover, AMPK also regulates the function of the BECN1 complex by directly phosphorylating VPS34 and BECN1, which is essential for autophagosome formation by providing PI3P. RsV increases cAMP levels possibly through activation of ADCY or inhibition of PDE activity, thereby activating the cAMP signaling pathway via PKA and increasing AMPK and SIRT1 activity to ultimately induce autophagy. The activation of JNK may play an important role in autophagic induction by DHEA by phosphorylation of Bcl-2 and dissociation of BECN1 from the Bcl-2/BECN1 complex. ox-LDL blocks autophagic flux resulting in the aggregation of p62/SQSTM1. Then, p62/SQSTM1 regulates gene expression of MMP-9 via NF-κB-dependent signaling. Moreover, the corresponding downstream effectors of mTOR, S6K1, and 4E-BP1 were also upregulated in ox-LDL-treated macrophages. Telmisartan was found to partially activate PPARc and the induction of autophagy via the PPARc-AMPK-mTOR pathway. Apelin-13 activates the class III PI3K/BECN1-mediated autophagic pathway. Atg, autophagy genes; BECN1, Beclin-1 complexes; cAMP, cyclic adenosine monophosphate; MMP, matrix metalloproteinase; 7-KC, 7-ketocholesterol; TRPV1, transient receptor potential vanilloid subfamily 1; AMPK, AMP-activated protein kinase; TSC2, tuberous sclerosis complex 2; ADCY, adenylate cyclase; ox-LDL, oxidized low-density lipoprotein; 4E-BP1, 4E binding protein 1.

Text mining of the figure suggests these Homo sapiens genes: SQSTM1, MTOR, ULK1, ATG13, TSC2, TSC1, RHEB, ATG4B, TRPV1, APOL6, ATG101
